Pathway figure: Anti-lipolytic action of insulin
Paper: Anti-Lipolysis Induced by Insulin in Diverse Pathophysiologic Conditions of Adipose Tissue. Jia Zhao, et al. Diabetes Metab Syndr Obes. 2020;13:1575-1585. PMC7227813, F1
Possible Homo sapiens genes, matched automatically to the figure's text: ATM, PDE3B, MAG

Caption: Anti-lipolytic action of insulin. Insulin inhibits lipolysis primarily through the PI3K/Akt signaling pathway. In addition, insulin inhibits lipolysis independently of Akt under certain conditions, such as through the regulation of adipose tissue macrophages (see description below). Blue→: promotion; Red →: inhibition; Red↓: reduction; Blue↑: increase.Abbreviations: ATM, adipose tissue macrophage; IR, insulin receptor; IRS, insulin receptor substrate; FFA, free fatty acid; TAG, triglycerides; DAG, diacylglycerol; MAG, monoacylglycerol.
